A drug

Properties:
- Formula: C20H23N3O2
- Exact mass: 337.1790
- Mol weight: 337.41

Efficacy:
- Neurodegenerative diseases agent, Acetylcholinesterase inhibitor

Targets:
- ACHE

Pathways of the targets:
- Glycerophospholipid metabolism (hsa00564)
- Cholinergic synapse (hsa04725)

Class:
- Neuropsychiatric agent
- DG01595  Cholinesterase inhibitor
- DG01593  Acetylcholinesterase inhibitor

Name of this drug: Buntanetap (USAN)
KEGG drug D12318

Classification:
- Drug groups > Neuropsychiatric agent > DG01595  Cholinesterase inhibitor > DG01593  Acetylcholinesterase inhibitor > DG03220  Buntanetap
- Target-based classification of drugs > Enzymes > Hydrolases (EC3) > Carboxylic-ester hydrolases > ACHE

Comment:
- Physostigmine derivative
- Treatment of neurodegenerative diseases (Alzheimer's, Parkinson's)
- Chemical structure group: DG03220

Cross-references:
- CAS: 116839-68-0
- PubChem: 497620731
